Operon: spoIIT to murAA operon
Species: Bacillus subtilis 168
Database: SubtiWiki

Genes in order:
1. spoIIT (BSU_36770): co-activator (with SpoIIR) for triggering SpoIIGA-dependent processing of SigE
2. murAA (BSU_36760): UDP-N-acetylglucosamine 1-carboxyvinyltransferase

Sigma factor: sigA, sigF
